Curated chemical-gene interactions, Comparative Toxicogenomics Database
Organism: Mus musculus

The compound results in decreased expression of protein:
- Fasn (PMID 23035943)

Effects on cell and tissue processes:
- the compound affects negative regulation of fat cell differentiation, in 3T3-L1 Cells (PMID 23035943)

Compound: 4-(2-(3,5-dimethoxyphenyl)vinyl)pyridine (MeSH C581540)
